EC 1.14.19.22: acyl-lipid omega-6 desaturase (cytochrome b5) (BRENDA) (part 2 of 2)

Zhou, X.; Green, A.; Singh, S. Caenorhabditis elegans ?12-desaturase FAT-2 is a bifunctional desaturase able to desaturate a diverse range of fatty acid substrates at the DELTA12 and DELTA15 positions (2011), J. Biol. Chem., 286, 43644-43650.
Organisms: Caenorhabditis elegans
Substrates and products: CeFAT-2 displays characteristics of a bifunctional DELTA12/DELTA15-desaturase and has a great deal of elasticity with respect to fatty acid chain length in being able to desaturate fatty acids ranging from C14 to C18 at the DELTA12 and DELTA15 positions
Function: physiological function (when expressed in yeast cells, CeFAT-2 displays characteristics of a bifunctional DELTA12/DELTA15-desaturase and has a great deal of elasticity with respect to fatty acid chain length in being able to desaturate fatty acids ranging from C14 to C18)
Cloning: CeFAT-2 is expressed under the control of an inducible Gal1 promoter in Saccharomyces cerevisiae
Names used: CeFAT-2

Matsuda, T.; Sakaguchi, K.; Hamaguchi, R.; Kobayashi, T.; Abe, E.; Hama, Y.; Hayashi, M.; Honda, D.; Okita, Y.; Sugimoto, S.; Okino, N.; Ito, M. Analysis of DELTA12-fatty acid desaturase function revealed that two distinct pathways are active for the synthesis of PUFAs in T. aureum ATCC 34304 (2012), J. Lipid Res., 53, 1210-1222.
Organisms: Thraustochytrium aureum, Thraustochytrium aureum ATCC 3404, Thraustochytrium aureum ATCC 34304
Substrates and products: yeasts transformed with the tauDELTA12des converts endogenous oleic acid into linoleic acid [Thraustochytrium aureum, Thraustochytrium aureum ATCC 3404, Thraustochytrium aureum ATCC 34304]
Function: malfunction (the disruption of the tauDELTA12des in Thraustochytrium aureum by homologous recombination results in the accumulation of oleic acid and a decrease in the levels of linoleic acid and its downstream polyunsaturated fatty acids. The transformation of the tauDELTA 12des -disruption mutants with a tauDELTA 12des expression cassette restores the wild-type fatty acid profiles) [Thraustochytrium aureum]
Cloning: expresed in yeast cells [Thraustochytrium aureum]
Names used: TauDELTA12des [Thraustochytrium aureum]

Shi, J.; Cao, Y.; Fan, X.; Li, M.; Wang, Y.; Ming, F. A rice microsomal delta-12 fatty acid desaturase can enhance resistance to cold stress in yeast and Oryza sativa (2012), Mol. Breed., 29, 743-757.
Organisms: Oryza sativa
Substrates and products: recombinant yeast cells can convert oleic acid to linoleic acid
Function: physiological function (heterologous expression of OsFAD2 enhances the yeast cells cold tolerance capacity compared to wild-type yeast. OsFAD2 enhances tolerance to low temperature when overexpressed in rice at the vegetative stage)
Expression: down-regulated (expression levels of OsFAD2 are markedly decreased in shoots treated with kinetin and gibberellins); up-regulated (expression levels of OsFAD2 are markedly increased in shoots treated with 6-benzyladenine)
Localisation: endoplasmic reticulum (amino acid sequence possesses a C-terminal signal for endoplasmic reticulum retention)
Source tissue: leaf; mesophyll (accumulates in leaf mesophyll cells when exposed to 15°C for 4 days in dark conditions); root (accumulates in root epidermis cells when exposed to 15°C for 4 days in dark conditions); seed; stem
Molecular weight: 44340 Da (calculated from cDNA)
Cloning: expressed in Saccharomyces cerevisiae
Names used: OsFAD2

Jung, J.H.; Kim, H.; Go, Y.S.; Lee, S.B.; Hur, C.G.; Kim, H.U.; Suh, M.C. Identification of functional BrFAD2-1 gene encoding microsomal delta-12 fatty acid desaturase from Brassica rapa and development of Brassica napus containing high oleic acid contents (2011), Plant Cell Rep., 30, 1881-1892.
Organisms: Brassica rapa
Function: malfunction (transgenic Korean rapeseed Tammi containing high oleic acid contents (78 mol%) are developed via the expression of the BrFAD2-1 gene in an antisense orientation); physiological function (ectopic expression of BrFAD2-1:mRFP complement the Arabidopsis fad2-2 mutant)
Localisation: endoplasmic reticulum (when a pBrFAD2-1:mRFP construct is introduced into tobacco epidermal cells, the fluorescent signal is noted in the endoplasmic reticulum)
Source tissue: BrFAD2-1 is ubiquitously expressed
Names used: BrFAD2-1

Guan, L.; Xu, Y.; Wang, Y.; Chen, L.; Shao, J.; Wu, W. Isolation and characterization of a temperature-regulated microsomal oleate desaturase gene (CtFAD2-1) from Safflower (Carthamus tinctorius L.) (2012), Plant Mol. Biol. Rep., 30, 391-402.
Organisms: Carthamus tinctorius
Substrates and products: yeast cells expressing CtFAD2-1 cDNA partially convert oleic fatty acid to linoleic fatty acid
Source tissue: enzyme is ubiquitously expressed; seed (highest expression in developping seeds)
Molecular weight: 43600 Da (calculated from cDNA)
Cloning: CeFAT-2 is expressed under the control of an inducible Gal1 promoter in Saccharomyces cerevisiae
Names used: CtFAD2-1

Kang, J.; Snapp, A.R.; Lu, C. Identification of three genes encoding microsomal oleate desaturases (FAD2) from the oilseed crop Camelina sativa (2011), Plant Physiol. Biochem., 49, 223-229.
Organisms: Camelina sativa
Substrates and products: yeast cells transformed with the plasmid construct pYES2/FAD2 produce a substantial amount of linoleic acid (18:2) after a period of galactose induction; yeast cells transformed with the plasmid construct pYES2/FAD2 produced a substantial amount of linoleic acid (18:2) after a period of galactose induction
Function: malfunction (transgenic lines expressing an antisense CsFAD2 gene show a high increase in 18:1 content from 13-18% in wild type to 38-51% in transgenic seeds, and concomitantly significant decrease in 18:2 and 18:3 PUFAs. The levels of eicosenoic acid (20:1), another major monounsaturated fatty acid in camelina seed, are also slightly increased in transgenic seeds. These results clearly indicate that CsFAD2 genes encode microsomal oleate desaturases and contribute to PUFA synthesis in camelina seeds); malfunction (transgenic lines expressing an antisense CsFAD2 genes show a high increase in 18:1 content from 13-18% in wild type to 38-51% in transgenic seeds, and concomitantly significant decrease in 18:2 and 18:3 PUFAs. The levels of eicosenoic acid (20:1), another major monounsaturated fatty acid in camelina seed, are also slightly increased in transgenic seeds. These results clearly indicate that CsFAD2 genes encode microsomal oleate desaturases and contribute to PUFA synthesis in camelina seeds)
Localisation: microsome
Source tissue: flower; leaf; root; seed (expressed in developing seed); stem
Cloning: expressed in yeast cells
Names used: FAD2-1; FAD2-2; FAD2-3

Kearns, E.V.; Hugly, S.; Somerville, C.R. The role of cytochrome b5 in DELTA12 desaturation of oleic acid by microsomes of safflower (Carthamus tinctorius L.) (1991), Arch. Biochem. Biophys., 284, 431-436.
Organisms: Carthamus tinctorius
Natural substrates and products: oleoyl-[CoA] + ferrocytochrome b5 + O2 + H+ -> linoleoyl-[CoA] + ferricytochrome b5 + H2O
Substrates and products: oleoyl-[glycerolipid] + 2 ferrocytochrome b5 + O2 + 2 H+ -> linoleoyl-[glycerolipid] + 2 ferricytochrome b5 + 2 H2O (the IgG fraction from ascites fluid inhibits 62% of NADH-dependent cytochrome c reduction in safflower (Carthamus tinctorius L.) microsomes. These antibodies also block desaturation of oleic acid to linoleic acid in lipids of Carthamus tinctorius microsomes by 93%, suggesting that cytochrome b5 is the electron donor for the DELTA12 desaturase)
Cofactors: cytochrome b5; NAD(P)H
Localisation: microsome
Source tissue: floret; flower
Names used: DELTA12 desaturase

Smith, M.A.; Cross, A.R.; Jones, O.T.; Griffiths, W.T.; Stymne, S.; Stobart, K. Electron-transport components of the 1-acyl-2-oleoyl-sn-glycero-3-phosphocholine DELTA 12-desaturase (DELTA12-desaturase) in microsomal preparations from developing safflower (Carthamus tinctorius L.) cotyledons (1990), Biochem. J., 272, 23-29.
Organisms: Carthamus tinctorius, Carthamus tinctorius var High Linoleate
Natural substrates and products: oleoyl-[CoA] + ferrocytochrome b5 + O2 + H+ -> linoleoyl-[CoA] + ferricytochrome b5 + H2O [Carthamus tinctorius, Carthamus tinctorius var High Linoleate]
Cofactors: cytochrome b5 [Carthamus tinctorius]; NADH (dependent on) [Carthamus tinctorius]; NADH-cytochrome b5 reductase (required for activity) [Carthamus tinctorius]
Inhibitors (-): 8-hydroxyquinoline (76% residual activity at 1 mM) [Carthamus tinctorius]; CN- (15% residual activity at 1 mM) [Carthamus tinctorius]; cyanide [Carthamus tinctorius]; not affected by CO and 2,2'-bipyridyl [Carthamus tinctorius]; mycobactin (81% residual activity at 1 mM) [Carthamus tinctorius]; o-phenanthroline (83% residual activity at 1 mM) [Carthamus tinctorius]; p-chloromercuribenzoate (28% residual activity at 2 mM) [Carthamus tinctorius]
Localisation: microsome [Carthamus tinctorius]
Source tissue: cotyledon [Carthamus tinctorius]; seed [Carthamus tinctorius]
Names used: 1-acyl-2-oleoyl-sn-glycero-3-phosphocholine DELTA12-desaturase [Carthamus tinctorius]; DELTA12-desaturase [Carthamus tinctorius]

Smith, M.A.; Jonsson, L.; Stymne, S.; Stobart, K. Evidence for cytochrome b5 as an electron donor in ricinoleic acid biosynthesis in microsomal preparations from developing castor bean (Ricinus communis L.) (1992), Biochem. J., 287, 141-144.
Organisms: Ricinus communis
Natural substrates and products: oleoyl-[glycerolipid] + ferrocytochrome b5 + O2 + H+ -> linoleoyl-[glycerolipid] + ferricytochrome b5 + H2O
Cofactors: cytochrome b5
Inhibitors (-): anti-(cytochrome b5) immunglobuline G is an efficient inhibitor
Localisation: microsome
Source tissue: seed
Names used: 1-acyl-2-oleoyl-sn-glycero-3-phosphocholine DELTAl2-desaturase; DELTA12-desaturase

Sperling, P.; Schmidt, H.; Heinz, E. A cytochrome-b5-containing fusion protein similar to plant acyl lipid desaturases (1995), Eur. J. Biochem., 232, 798-805.
Organisms: Helianthus annuus
Protein: inbred line HA89
Natural substrates and products: oleoyl-[glycerolipid] + ferrocytochrome b5 + O2 + H+ -> linoleoyl-[glycerolipid] + ferricytochrome b5 + H2O
Cofactors: cytochrome b5
Source tissue: seed
Subunits: x * 52000, calculated from amino acid sequence
Molecular weight: 52000 Da (x * 52000, calculated from amino acid sequence)
Cloning: expressed in Escherichia coli BL21(DE3) cells
Names used: DELTA12-oleoyl-phosphatidylcholine desaturase

Miquel, M.; Browse, J. Arabidopsis mutants deficient in polyunsaturated fatty acid synthesis. Biochemical and genetic characterization of a plant oleoyl-phosphatidylcholine desaturase (1992), J. Biol. Chem., 267, 1502-1509.
Organisms: Arabidopsis thaliana
Natural substrates and products: oleoyl-[CoA] + phosphatidylcholine + O2 + H+ -> ?
Cofactors: ATP; NADH
Function: metabolism (the enzyme is involved in providing polyunsaturated phosphatidylcholine to the chloroplast envelope)
Localisation: chloroplast
Source tissue: leaf
Names used: 18:1-phosphatidylcholine desaturase; FAD2; oleoyl-phosphatidylcholine desaturase; omega6-fatty acid desaturase

Caiveau, O.; Fortune, D.; Cantrel, C.; Zachowski, A.; Moreau, F. Consequences of omega-6-oleate desaturase deficiency on lipid dynamics and functional properties of mitochondrial membranes of Arabidopsis thaliana (2001), J. Biol. Chem., 276, 5788-5794.
Organisms: Arabidopsis thaliana
Protein: FAD2 (P46313) (ecotype Columbia)
Function: malfunction (the low protein density in fad2-deficient mitochondrial membranes is mainly responsible for the reduction in proton leak)
Localisation: endoplasmic reticulum
Names used: FAD2; omega-6-oleate desaturase

Yang, M.; Xu, Y. Oleate accumulation, induced by silencing of microsomal omega-6 desaturase, declines with leaf expansion in transgenic tobacco (2007), J. Plant Physiol., 164, 23-30.
Organisms: Nicotiana tabacum
Protein: FAD2 (Q6DMQ8) (cultivar Wisconsin 38)
Natural substrates and products: oleoyl-[glycerolipid] + reduced ferredoxin [iron-sulfur] cluster + O2 + H+ -> linoleoyl-[glycerolipid] + oxidized ferredoxin [iron-sulfur] cluster + H2O (the enzyme inserts a double bond between the carbons 12 and 13 of monounsaturated oleic acid to generate polyunsaturated linoleic acid)
Function: malfunction (the increased oleate level in unexpanded leaves due to enzyme-silencing recedes significantly in fully expanded leaves)
Localisation: microsome
Source tissue: leaf
Names used: FAD2; omega-6 desaturase

Okuley, J.; Lightner, J.; Feldmann, K.; Yadav, N.; Lark, E.; Browse, J. Arabidopsis FAD2 gene encodes the enzyme that is essential for polyunsaturated lipid synthesis (1994), Plant Cell, 6, 147-158.
Organisms: Arabidopsis thaliana
Protein: FAD2 (P46313)
Natural substrates and products: oleoyl-[glycerolipid] + ferrocytochrome b5 + O2 + H+ -> linoleoyl-[glycerolipid] + ferricytochrome b5 + H2O
Cofactors: cytochrome b5
Function: physiological function (the enzyme is essential for the survival of Arabidopsis at low temperatures)
Expression: the expression level remains approximately constant for at least 3 days after transfer to the cold (22 to 6°C)
Localisation: endoplasmic reticulum
Source tissue: leaf; root; seed; shoot
Cloning: expressed in Escherichia coli
Names used: FAD2; oleate desaturase

Kumar, R.; Tran, L.S.; Neelakandan, A.K.; Nguyen, H.T. Higher plant cytochrome b5 polypeptides modulate fatty acid desaturation (2012), PLoS ONE, 7, e31370.
Organisms: Arabidopsis thaliana, Glycine max
Protein: FAD2 (P46313) [Arabidopsis thaliana]
Natural substrates and products: oleoyl-[glycerolipid] + ferrocytochrome b5 + O2 + H+ -> linoleoyl-[glycerolipid] + ferricytochrome b5 + H2O (best substrate) [Glycine max, Arabidopsis thaliana]; palmitoyl-[glycerolipid] + ferrocytochrome b5 + O2 + H+ -> hexadecadienoyl-[glycerolipid] + ferricytochrome b5 + H2O [Glycine max, Arabidopsis thaliana]
Cofactors: cytochrome b5 [Glycine max, Arabidopsis thaliana]
Cloning: expressed in Saccharomyces cerevisiae [Glycine max, Arabidopsis thaliana]
Names used: FAD2 [Glycine max, Arabidopsis thaliana]

Dehghan Nayeri, F.; Yarizade, K. Bioinformatics study of delta-12 fatty acid desaturase 2 (FAD2) gene in oilseeds (2014), Mol. Biol. Rep., 41, 5077-5087 .
Organisms: Arachis hypogaea, Helianthus annuus, Linum grandiflorum, Linum usitatissimum, Sesamum indicum, Vernonia galamensis
Protein: HN873_030587 (E1A444) [Arachis hypogaea]; FAD2-2 (Q8W2F0) [Helianthus annuus]; G4Y082 [Linum grandiflorum]; FAD2-2 (B7ST72) [Linum usitatissimum]; FAD2 (Q9LLL7) [Sesamum indicum]; FAD2-2 (Q9SP28) [Vernonia galamensis]
Cofactors: cytochrome b5 [Arachis hypogaea]
Function: evolution (in plants, membrane-bound fatty acid desaturases are present in the plastid and the endoplasmic reticulum. The electron donors for plastid desaturases are typically ferredoxins, while endoplasmic reticulum enzymes use cytochrome b5 (Cytb5)) [Arachis hypogaea, Helianthus annuus, Vernonia galamensis, Linum grandiflorum, Linum usitatissimum, Sesamum indicum]; physiological function (in plants, seed-specific delta-12 fatty acid desaturase 2 (FAD2) is responsible for the high content of linoleic acid by inserting a double bond at the delta-12 (omega-6) position of oleic acid. FAD2-2 genes encoding isoforms of the large and functionally diverse FAD2 gene family are detected in developing seeds suggesting their major roles in storage oil desaturation in seed) [Arachis hypogaea, Helianthus annuus, Vernonia galamensis, Linum grandiflorum, Linum usitatissimum, Sesamum indicum]
Localisation: endoplasmic reticulum [Arachis hypogaea, Helianthus annuus, Vernonia galamensis, Linum grandiflorum, Linum usitatissimum, Sesamum indicum]; membrane (transmembrane enzyme) [Arachis hypogaea, Helianthus annuus, Vernonia galamensis, Linum grandiflorum, Linum usitatissimum, Sesamum indicum]; microsome [Arachis hypogaea, Helianthus annuus, Vernonia galamensis, Linum grandiflorum, Linum usitatissimum, Sesamum indicum]
Source tissue: seed (seed-specific delta-12 fatty acid desaturase 2) [Arachis hypogaea, Helianthus annuus, Vernonia galamensis, Linum grandiflorum, Linum usitatissimum, Sesamum indicum]
Subunits: enzyme motifs and domain organization, overview [Arachis hypogaea, Helianthus annuus, Vernonia galamensis, Linum grandiflorum, Linum usitatissimum, Sesamum indicum]
Cloning: gene FAD2, DNA and amino acid sequence deterination and analysis, encoded motifs in comparison, sequence comparisons and phylogenetic analysis [Arachis hypogaea, Helianthus annuus, Vernonia galamensis, Linum grandiflorum, Linum usitatissimum, Sesamum indicum]
Names used: delta-12 fatty acid desaturase 2 [Arachis hypogaea, Helianthus annuus, Vernonia galamensis, Linum grandiflorum, Linum usitatissimum, Sesamum indicum]; Delta-12 oleate desaturase [Helianthus annuus, Vernonia galamensis]; FAD2 [Arachis hypogaea, Helianthus annuus, Vernonia galamensis, Linum grandiflorum, Linum usitatissimum, Sesamum indicum]; FAD2-2 [Helianthus annuus, Vernonia galamensis, Linum grandiflorum, Linum usitatissimum]; microsomal oleic acid desaturase [Sesamum indicum]; microsomal omega-6 fatty acid desaturase [Arachis hypogaea, Helianthus annuus, Vernonia galamensis, Linum grandiflorum, Linum usitatissimum, Sesamum indicum]; omega-6 desaturase [Linum grandiflorum, Linum usitatissimum]; omega-6 fatty acid desaturase [Sesamum indicum]; seed-specific delta-12 fatty acid desaturase 2 [Arachis hypogaea, Helianthus annuus, Vernonia galamensis, Linum grandiflorum, Linum usitatissimum, Sesamum indicum]